MNXR204293: reaction in the MetaNetX namespace

Reaction: UDP + alpha-D-galactose 1-phosphate = UDP-alpha-D-galactose + N-acetyl-beta-D-glucosamine 6-phosphate
Not balanced or not checked.
Compounds:
- UDP (MNXM1102128; chebi:58223), C9H11N2O12P2, charge -3, SMILES O=C1C=CN([C@@H]2O[C@H](COP(=O)([O-])OP(=O)([O-])[O-])[C@@H](O)[C@H]2O)C(=O)N1
- alpha-D-galactose 1-phosphate (MNXM1364213; chebi:58336), C6H11O9P, charge -2, SMILES O=P([O-])([O-])O[C@H]1O[C@H](CO)[C@H](O)[C@H](O)[C@H]1O
- UDP-alpha-D-galactose (MNXM1104754; chebi:66914), C15H22N2O17P2, charge -2, SMILES O=C1C=CN([C@@H]2O[C@H](COP(=O)([O-])OP(=O)([O-])O[C@H]3O[C@H](CO)[C@H](O)[C@H](O)[C@H]3O)[C@@H](O)[C@H]2O)C(=O)N1
- N-acetyl-beta-D-glucosamine 6-phosphate (MNXM1364174; chebi:58826), C8H14NO9P, charge -2, SMILES CC(=O)N[C@@H]1[C@@H](O)[C@H](O)[C@@H](COP(=O)([O-])[O-])O[C@H]1O

The same reaction in each source database:
- VMH B3GNT315g: UDP-D-galactose(2-) + nLc7Cer => h + UDP + nLc8Cer
- VMH HMR_0892: UDP-D-galactose(2-) + nLc7Cer => h + UDP + nLc8Cer
